A human signalling or metabolic network element (an asterisk marks a variant)

Definition:
SNCA* -| BIP -| ATF6 => DDIT3

Steps:
1. SNCA* inhibits BIP (HSPA5).
2. BIP inhibits ATF6.
3. ATF6 induces expression of DDIT3.

Variants:
6622v1 (SNCA*)  SNCA mutation

Genes:
SNCA; synuclein alpha (GeneID 6622)
HSPA5; heat shock protein family A (Hsp70) member 5 (GeneID 3309)
ATF6; activating transcription factor 6 (GeneID 22926)
DDIT3; DNA damage inducible transcript 3 (GeneID 1649)

Name of this network: Mutation-caused aberrant SNCA to ATF6-mediated transcription
KEGG network element N01033, Homo sapiens
Type: Variant

Network maps:
Unfolded protein response (nt06534)
Parkinson disease (nt06463)
Pathways of neurodegeneration (nt06466)

Pathways:
Parkinson disease (hsa05012)

Diseases:
Parkinson disease (H00057)

References:
Mercado G et al. An ERcentric view of Parkinson's disease. Trends Mol Med 19:165-75 (2013) doi:10.1016/j.molmed.2012.12.005
Mercado G et al. ER stress and Parkinson's disease: Pathological inputs that converge into the secretory pathway. Brain Res 1648:626-632 (2016) doi:10.1016/j.brainres.2016.04.042
Tsujii S et al. Modulation of endoplasmic reticulum stress in Parkinson's disease. Eur J Pharmacol 765:154-6 (2015) doi:10.1016/j.ejphar.2015.08.033
Shah A et al. Oxyresveratrol exerts ATF4- and Grp78-mediated neuroprotection against endoplasmic reticulum stress in experimental Parkinson's disease. Nutr Neurosci 1-16 (2019) doi:10.1080/1028415X.2019.1613764
